Complex: ISW1b complex
Organism: Saccharomyces cerevisiae S288C
Source: CYC2008 curated catalogue

Subunits:
IOC2
IOC4
ISW1

Method: Affinity Capture-Western
References: PMID 12482963